# NarP regulon

Organism: Shewanella sp MR-4
Source: RegPrecise 3
Regulator type: Transcription factor
Regulation mode: activator (repressor)
Size: 41 genes in 20 operons
Method: comparative genomics reconstruction; positions are relative to the first gene's start codon

Regulated operons:
- narK. Sites: TACCCCCTTGTGGATA at -238 (score 4.5); CACCCATTAAGGAGTA at -128 (score 4.4). Genes: narK (Shewmr4_2225): Nitrate/nitrite antiporter.
- SO4520. Site: TACTCCATACGAGGTA at -95 (score 4.4). Genes: SO4520 (Shewmr4_3730): Coproporphyrinogen III oxidase, oxygen-independent.
- narQ-narP. Site: TACCTCTTAGGGGGTA at -164 (score 5.1). Genes: narQ (Shewmr4_0658): Nitrate/nitrite sensor protein NarQ (EC 2.7.3.-); narP (Shewmr4_0657): Nitrate/nitrite response regulator protein NarP, LuxR family.
- ompW. Site: TACCTCAAAATAAGTA at -132 (score 4.8). Genes: ompW (Shewmr4_2601): Outer membrane protein W precursor.
- frdA-frdB. Site: TACCCGTTAAGGAGCA at -19 (score 4.2). Genes: frdA (Shewmr4_0404): Fumarate reductase subunit A (EC 1.3.5.4); frdB (Shewmr4_0405): Fumarate reductase subunit B (EC 1.3.5.4).
- napE2-napD2-napA2-napB2-napC2. Site: TACCGATTTGGAGGTA at -137 (score 4.4). Genes: napE2 (Shewmr4_1840): Periplasmic nitrate reductase component NapE; napD2 (Shewmr4_1841): Periplasmic nitrate reductase component NapD; napA2 (Shewmr4_1842): Periplasmic nitrate reductase precursor (EC 1.7.99.4); napB2 (Shewmr4_1843): Nitrate reductase cytochrome c550-type subunit; napC2 (Shewmr4_1844): Cytochrome c-type protein NapC.
- napD-napA-napG-napH-napB. Site: TACCTCTTGTGAGGTA at -118 (score 4.9). Genes: napD (Shewmr4_0705): Periplasmic nitrate reductase component NapD; napA (Shewmr4_0704): Periplasmic nitrate reductase precursor (EC 1.7.99.4); napG (Shewmr4_0703): Periplasmic nitrate reductase, ferredoxin-type protein NapG; napH (Shewmr4_0702): Periplasmic nitrate reductase, polyferredoxin NapH; napB (Shewmr4_0701): Nitrate reductase cytochrome c550-type subunit.
- fccA. Site: TAACCCTTATTAAGTA at -43 (score 4.7). Genes: fccA (Shewmr4_0808): Fumarate reductase flavoprotein subunit (EC 1.3.99.1).
- omcA. Site: TACCCCTAAAGAAATA at -179 (score 5.1). Genes: omcA (Shewmr4_2509): Surface localized decaheme cytochrome c lipoprotein, OmcA.
- adhB. Site: TACCCCTTAATTGGTA at -68 (score 5.1). Genes: adhB (Shewmr4_2762): Alcohol dehydrogenase, iron-containing (EC 1.1.1.1).
- mtrF. Site: TACCACTTTATAAGTA at -78 (score 4.9). Genes: mtrF (Shewmr4_2613): Decaheme cytochrome c MtrF.
- nrfA. Site: TACCCCCTAAGAGGTA at -77 (score 5.2). Genes: nrfA (Shewmr4_0659): Nitrite reductase, cytochrome c(552) (EC 1.7.2.2).
- moaA-moaC-moaD-moaE-modA-modB-modC. Site: TACCTGTTTGGGGGTA at -134 (score 4.6). Genes: moaA (Shewmr4_0273): Molybdenum cofactor biosynthesis protein MoaA; moaC (Shewmr4_0274): Molybdenum cofactor biosynthesis protein MoaC; moaD (Shewmr4_0275): Molybdenum cofactor biosynthesis protein MoaD; moaE (Shewmr4_0276): Molybdenum cofactor biosynthesis protein MoaE; modA (Shewmr4_0277): Molybdenum ABC transporter, substrate-binding protein (TC 3.A.1.8.1); modB (Shewmr4_0278): Molybdenum ABC transporter, permease protein (TC 3.A.1.8.1); modC (Shewmr4_0279): Molybdenum ABC transporter, ATP-binding protein (TC 3.A.1.8.1).
- SO3141. Site: TACCTCCAAAGATATA at -215 (score 4.6). Genes: SO3141 (Shewmr4_1356): Nonaheme cytochrome c lipoprotein.
- narG-narH-narJ-narI. Site: TACCTCTTAATAGTTC at -261 (score 4.3). Genes: narG (Shewmr4_2226): Respiratory nitrate reductase, alpha chain (EC 1.7.99.4); narH (Shewmr4_2227): Respiratory nitrate reductase, beta chain (EC 1.7.99.4); narJ (Shewmr4_2228): Respiratory nitrate reductase, delta chain (EC 1.7.99.4); narI (Shewmr4_2229): Respiratory nitrate reductase, gamma chain (EC 1.7.99.4).
- nnrS. Site: TACTCATAAGGAGATA at -77 (score 4.4). Genes: nnrS (Shewmr4_2425): Heme-copper-containing inner membrane protein.
- dnrN. Site: TACTCCCTTAGAGATA at -127 (score 4.7). Genes: dnrN (Shewmr4_0398): Nitric oxide-dependent regulator DnrN.
- crp. Site: TAACTCTACAGAGTTA at -217 (score 4.2). Genes: crp (Shewmr4_0618): Cyclic AMP receptor protein, transcriptional regulator Crp.
- mtrC-mtrA-mtrB. Site: TACCTCTTTAGAAATA at -203 (score 5.2). Genes: mtrC (Shewmr4_2510): Surface localized decaheme cytochrome c lipoprotein, MtrC; mtrA (Shewmr4_2511): Periplasmic decaheme cytochrome c, MtrA; mtrB (Shewmr4_2512): Outer membrane protein, MtrB.
- omp35. Site: TACCTCTTTAGTAGTA at -255 (score 5.1). Genes: omp35 (Shewmr4_3228): Outer membrane porin, predicted.

Biological process: Nitrate and nitrite respiration
Effector: Nitrite; Nitrate
Regulator family: LuxR
Regulator locus tag: Shewmr4_0657
Regulog: NarP - Shewanellaceae
